RHEA:75527: (R)-N-acetyl-S-benzyl-L-cysteine sulfoxide + FMNH2 + O2 = N-acetyl-S-hydroxy-L-cysteine + benzaldehyde + FMN + H2O + H(+)

Left side:
- (R)-N-acetyl-S-benzyl-L-cysteine sulfoxide [(R)-N-acetyl-S-benzyl-L-cysteine sulfoxide(1−)]: CHEBI:194343; formula C12H14NO4S, charge -1; SMILES CC(=O)N[C@@H](C[S@+]([O-])Cc1ccccc1)C(=O)[O-]
- FMNH2 [FMNH2(2−)]: CHEBI:57618; formula C17H21N4O9P, charge -2; SMILES Cc1cc2c(cc1C)N(C[C@H](O)[C@H](O)[C@H](O)COP(=O)([O-])[O-])c1[nH]c(=O)[nH]c(=O)c1N2
- O2 [dioxygen]: CHEBI:15379; formula O2, charge 0; SMILES O=O
Right side:
- N-acetyl-S-hydroxy-L-cysteine [N-acetyl-S-hydroxy-L-cysteine(1−)]: CHEBI:194344; formula C5H8NO4S, charge -1; SMILES CC(=O)N[C@@H](CSO)C(=O)[O-]
- benzaldehyde: CHEBI:17169; formula C7H6O, charge 0; SMILES O=Cc1ccccc1
- FMN [FMN(3−)]: CHEBI:58210; formula C17H18N4O9P, charge -3; SMILES Cc1cc2nc3c(=O)[n-]c(=O)nc-3n(C[C@H](O)[C@H](O)[C@H](O)COP(=O)([O-])[O-])c2cc1C
- H2O [water]: CHEBI:15377; formula H2O, charge 0; SMILES O
- H(+) [hydron]: CHEBI:15378; formula H, charge 1; SMILES [H+]
Reaction SMILES (left to right): CC(=O)N[C@@H](C[S@+]([O-])CC1=CC=CC=C1)C(=O)[O-].CC1=C(C)C=C2C(=C1)NC1=C(NC(=O)NC1=O)N2C[C@H](O)[C@H](O)[C@H](O)COP(=O)([O-])[O-].O=O>>CC(=O)N[C@@H](CSO)C(=O)[O-].[H]C(=O)C1=CC=CC=C1.CC1=C(C)C=C2C(=C1)/N=C1/C(=O)[N-]C(=O)N=C1N2C[C@H](O)[C@H](O)[C@H](O)COP(=O)([O-])[O-].[H]O[H].[H+]
Status: approved, chemically balanced.
Cross-references: MetaCyc RXN-23602

Enzymes curated in Swiss-Prot (1 proteins, 1 organisms):
- Bacillus subtilis (strain 168): cmoJ, N-acetyl-S-alkylcysteine sulfoxide monooxygenase (O34974; physiological direction left-to-right; experimental; PMID:35584544)

Literature: PMID:35584544
